Oxantel pamoate (USAN)
KEGG drug D00806
Also called: Telopar (TN)

Properties
  Formula: C23H16O6. C13H16N2O
  Exact mass: 604.2210
  Mol weight: 604.65

Efficacy
  Anthelmintic

Classification
  Anatomical Therapeutic Chemical (ATC) classification > P ANTIPARASITIC PRODUCTS, INSECTICIDES AND REPELLENTS > P02 ANTHELMINTICS > P02C ANTINEMATODAL AGENTS > P02CC Tetrahydropyrimidine derivatives > P02CC02 Oxantel
  Antimicrobials > Antiparasitics > Antinematodal agents > Tetrahydropyrimidine derivatives

Comment
  Tetrahydropyrimidine derivative
  ATC code: P02CC02

Cross-references
  CAS: 68813-55-8
  PubChem: 7847871
  LigandBox: D00806
  NIKKAJI: J311.395G
